Ortholog: putative riboflavin transport system substrate-binding protein
KEGG ortholog K24985
Symbol: ribY

[Functional classification]
KEGG Orthology (KO) > Brite Hierarchies > Protein families: signaling and cellular processes > Transporters
Transporters > ABC transporters, prokaryotic type > Mineral and organic ion transporters > Riboflavin transporter

[Cross-references]
COG: COG0715
TC: 3.A.1.17.7 3.A.1.17.11 3.A.1.17.14

[References]
Gutierrez-Preciado A et al. Extensive Identification of Bacterial Riboflavin Transporters and Their Distribution across Bacterial Species. PLoS One 10:e0126124 (2015) doi:10.1371/journal.pone.0126124
